Organism: Arabidopsis thaliana
EC: 1.2.1.88

Function:
Plays a role in the inhibition of programmed cell death by converting the toxic proline catabolism intermediate (s)-1-pyrroline-5-carboxylate (P5C) to glutamate.

Reactions catalysed:
L-Glutamic γ-semialdehyde + NAD + Water => NADH + 2 Hydrogen Ion + L-Glutamic acid

Enzyme or complex: Delta-1-pyrroline-5-carboxylate dehydrogenase 12A1, mitochondrial (ALDH12A1, UniProt Q8VZC3)